Compound: Athyriol
KEGG compound C10052
Also called: 3-Methoxy-1,6,7-trihydroxyxanthone

Properties
Formula: C14H10O6
Exact mass: 274.0477
Mol weight: 274.22

Classification
Lipids > PK  Polyketides > PK13 Aromatic polyketides > PK1306 Dibenzofurans, griseofulvins, dibenzopyrans and xanthones
Phytochemical compounds > Polyketides > Pyrones > Xanthenes

Cross-references
CAS: 28283-84-3
PubChem: 12238
ChEBI: 2908
KNApSAcK: C00002942
J-GLOBAL: J21.544I
